Thiamine diphosphate biosynthesis in Brucella abortus (strain 2308)

Class: Cofactor biosynthesis

Member: Thiazole synthase, gene thiG (BAB1_0216), UniProt Q2YP58, EC 2.8.1.10
  [ThiS sulfur-carrier protein]-C-terminal-Gly-aminoethanethioate + 2-iminoacetate + 1-deoxy-D-xylulose 5-phosphate = [ThiS sulfur-carrier protein]-C-terminal Gly-Gly + 2-[(2R,5Z)-2-carboxy-4-methylthiazol-5(2H)-ylidene]ethyl phosphate + 2 H2O + H(+) [RHEA:26297]
  Location: Cytoplasm
  Evidence for the pathway: by sequence model
